SEED subsystem: Taurine Utilization Exp

Functional roles, each with the reactions it catalyses.

Alpha-ketoglutarate-dependent taurine dioxygenase (EC 1.14.11.17)
  O2 + 2-Oxoglutarate + Taurine => CO2 + Succinate + Sulfite + Aminoacetaldehyde (rxn03630)
Taurine transport ATP-binding protein tauB
  H2O [inside] + ATP [inside] + Taurine [outside] => ADP [inside] + Phosphate [inside] + H+ [inside] + Taurine [inside] (rxn05172)
Taurine transport system permease protein tauC
  H2O [inside] + ATP [inside] + Taurine [outside] => ADP [inside] + Phosphate [inside] + H+ [inside] + Taurine [inside] (rxn05172)
Taurine-binding periplasmic protein tauA
  H2O [inside] + ATP [inside] + Taurine [outside] => ADP [inside] + Phosphate [inside] + H+ [inside] + Taurine [inside] (rxn05172)

Class: Experimental Subsystems